MNXR130231: pancreatic ribonuclease

Reaction: guanosine + 3'-CMP = Cytidine monophosphate-guanosine + H2O
Not balanced or not checked.
EC numbers: 4.6.1.18 (pancreatic ribonuclease)

The same reaction in each source database:
- SABIO-RK 11043: H2O + Cytidine monophosphate-guanosine = Cytidine 3'-phosphate + Guanosine
